Reaction: 20,21-Diprenylterpendole C + 3 Oxygen + 3 NADPH + 3 H+ <=> Lolitrem B + 3 NADP+ + 4 H2O
KEGG reaction R10694

Equation
20,21-Diprenylterpendole C + 3 Oxygen + 3 NADPH + 3 H+ <=> Lolitrem B + 3 NADP+ + 4 H2O

Compounds
* H2O (C00001, H2O)
* NADPH (C00005, C21H30N7O17P3)
* NADP+ (C00006, C21H29N7O17P3)
* Oxygen (C00007, O2)
* H+ (C00080, H)
* Lolitrem B (C20551, C42H55NO7)
* 20,21-Diprenylterpendole C (C20595, C42H57NO5)

Substrate-product pairs
* NADPH / NADP+ (RC00001)
* Lolitrem B / 20,21-Diprenylterpendole C (RC03248)

Pathways
* Indole diterpene alkaloid biosynthesis (map00403)
* Biosynthesis of secondary metabolites (map01110)

Enzymes
* (EC 1.14.13.-)

Orthologs
* cytochrome P450 monooxygenase (LTMJ, K18395)

Comment
* cytochrome P450 monooxygenase, LtmJ
